Target: HTR7
Organism: Homo sapiens
Identifier: P34969
Protein name: 5-hydroxytryptamine receptor 7

Regulation collected from pathway and interaction resources:
1. TPH1 (Tryptophan 5-hydroxylase 1) activates HTR7 [CellTalkDB, Fantom5, HPMR, Wang, iTALK; PMID 32196115, 10953292]
2. SLC18A1+TPH1 complex acts on HTR7 [CellChatDB, CellPhoneDB; PMID 23328530]
3. SLC18A1+TPH2 complex acts on HTR7 [CellChatDB, CellPhoneDB; PMID 23328530]
4. SLC18A2+TPH1 complex acts on HTR7 [CellChatDB, CellPhoneDB; PMID 23328530]
5. SLC18A2+TPH2 complex acts on HTR7 [CellChatDB, CellPhoneDB; PMID 23328530]
6. SLC6A4+TPH1 complex acts on HTR7 [CellChatDB, CellPhoneDB; PMID 23328530]
7. SLC6A4+TPH2 complex acts on HTR7 [CellChatDB, CellPhoneDB; PMID 23328530]
8. Signalling regulators without a cited paper, each acts on HTR7: DDC [CellChatDB, CellPhoneDB]
9. AR (Androgen receptor) regulates transcription of HTR7 [HTRIdb; PMID 20610535]
10. 5202 acts on HTR7 [Guide2Pharma; PMID 11414657, 12527336, 8226867, 9298538, 9720804]
11. Small molecules without a cited paper, each acts on HTR7: 5743 [CancerDrugsDB]

Intercellular roles and location: cell surface, extracellular, intracellular, plasma membrane, plasma membrane transmembrane, receptor, transmembrane